Digoxin
Homo sapiens, Comparative Toxicogenomics Database, MeSH D004077

Digoxin results in decreased expression of protein:
- CCL2, CCL4, CCL5, CXCL8, VEGFA (PMID 20116850)

Digoxin results in increased expression of mRNA:
- ABCB1 (PMID 19647009)
- CXCL8 (PMID 29594315)

Digoxin results in increased expression of protein:
- ABCB1 (PMID 19647009)
- NPPB (PMID 16032632)

Digoxin results in decreased activity of protein:
- ABCG2 (PMID 15365089)
- KCNH2 (PMID 19139152)

Digoxin results in decreased expression of protein modified form:
- IL6R (PMID 20116850)
- KCNH2 (PMID 19139152)

Digoxin binds to protein:
- ABCB1 (PMID 23976943)

Digoxin affects the localization of protein:
- HIF1A (PMID 19647009)

Digoxin results in increased activity of protein:
- HIF1A (PMID 19647009)

Interactions in context:
- Digoxin inhibits the reaction [ABCA8 protein results in increased uptake of estradiol-17 beta-glucuronide] (PMID 12379217)
- 18alpha-glycyrrhetinic acid inhibits the reaction [ABCB1 protein results in increased transport of Digoxin] (PMID 24380838)
- 2-(2-(4-(4-nitrobenzyloxy)phenyl)ethyl)isothiourea methanesulfonate inhibits the reaction [Digoxin results in increased expression of ABCB1 protein] (PMID 19647009)
- 3-(5'-hydroxymethyl-2'-furyl)-1-benzylindazole inhibits the reaction [Digoxin results in increased expression of ABCB1 mRNA] (PMID 19647009)
- 3-(5'-hydroxymethyl-2'-furyl)-1-benzylindazole inhibits the reaction [Digoxin results in increased expression of ABCB1 protein] (PMID 19647009)
- 5,7-dihydroxy-6-methoxy-2-phenylchromen-4-one inhibits the reaction [ABCB1 protein results in increased transport of Digoxin] (PMID 30790579)
- ABCB1 gene SNP affects the abundance of Digoxin (PMID 21311904)
- ABCB1 gene SNP affects the transport of Digoxin (PMID 17365992)
- ABCB1 protein affects the transport of Digoxin (PMID 15969931, 19505989)
- ABCB1 protein binds to and affects the metabolism of Digoxin (PMID 15856409)
- ABCB1 protein results in decreased uptake of Digoxin (PMID 10617675)
- ABCB1 protein results in increased export of Digoxin (PMID 16674925, 26888941)
- ABCB1 protein results in increased transport of Digoxin (PMID 10527640, 11231118, 11895100)
- ABCB1 protein results in increased uptake of Digoxin (PMID 16904803, 32003934)
- abietic acid inhibits the reaction [ABCB1 protein results in increased uptake of Digoxin] (PMID 16904803)
- Amiodarone inhibits the reaction [ABCB1 protein results in increased transport of Digoxin] (PMID 11231118)
- azelastine inhibits the reaction [ABCB1 protein results in increased transport of Digoxin] (PMID 11231118)
- benidipine inhibits the reaction [ABCB1 protein results in increased transport of Digoxin] (PMID 11895100)
- Bepridil inhibits the reaction [ABCB1 protein results in increased transport of Digoxin] (PMID 11895100)
- beta-pinene inhibits the reaction [ABCB1 protein results in increased uptake of Digoxin] (PMID 16904803)
- Bisoprolol inhibits the reaction [ABCB1 protein results in increased transport of Digoxin] (PMID 16671962)
- Capsaicin affects the reaction [ABCB1 protein results in increased export of Digoxin] (PMID 16674925)
- Carvedilol inhibits the reaction [ABCB1 protein results in increased transport of Digoxin] (PMID 11895100, 16671962)
- citronellal inhibits the reaction [ABCB1 protein results in increased uptake of Digoxin] (PMID 16904803)
- [citronellal results in decreased activity of ABCB1 protein] which results in decreased export of Digoxin (PMID 15890377)
- citronellol inhibits the reaction [ABCB1 protein results in increased uptake of Digoxin] (PMID 16904803)
- [citronellol results in decreased activity of ABCB1 protein] which results in decreased export of Digoxin (PMID 15890377)
- cucurbitacin I inhibits the reaction [ABCB1 protein results in increased uptake of Digoxin] (PMID 16904803)
- Curcumin inhibits the reaction [ABCB1 protein results in increased transport of Digoxin] (PMID 18385293)
- cyazofamid affects the reaction [ABCB1 protein results in increased uptake of Digoxin] (PMID 32003934)
- [Cyclosporine binds to and results in decreased activity of ABCB1 protein] which results in decreased export of Digoxin (PMID 23976943)
- dehydroandrographolide inhibits the reaction [ABCB1 protein results in increased transport of Digoxin] (PMID 24380838)
- desethylamiodarone inhibits the reaction [ABCB1 protein results in increased transport of Digoxin] (PMID 11231118)
- desmethylazelastine inhibits the reaction [ABCB1 protein results in increased transport of Digoxin] (PMID 11231118)
- Diazinon affects the reaction [ABCB1 protein results in increased transport of Digoxin] (PMID 16221533)
- Digoxin inhibits the reaction [ABCB1 protein results in increased transport of quinidinium] (PMID 23104431)
- [Digoxin results in increased expression of ABCB1] which results in decreased susceptibility to Doxorubicin (PMID 19647009)
- Diltiazem inhibits the reaction [ABCB1 protein results in increased transport of Digoxin] (PMID 11895100)
- Doxazosin inhibits the reaction [ABCB1 protein results in increased transport of Digoxin] (PMID 11895100)
- efonidipine inhibits the reaction [ABCB1 protein results in increased transport of Digoxin] (PMID 11895100)
- [Elacridar binds to and results in decreased activity of ABCB1 protein] which results in decreased export of Digoxin (PMID 23976943)
- [Elacridar results in decreased activity of ABCB1 protein] which results in increased uptake of Digoxin (PMID 25844889)
- Emodin inhibits the reaction [ABCB1 protein results in increased transport of Digoxin] (PMID 24380838)
- Fusidic Acid inhibits the reaction [ABCB1 protein results in increased export of Digoxin] (PMID 26888941)
- gamma-terpinene inhibits the reaction [ABCB1 protein results in increased uptake of Digoxin] (PMID 16904803)
- gingerol inhibits the reaction [ABCB1 protein results in increased transport of Digoxin] (PMID 18385293)
- ginsenoside F2 analog inhibits the reaction [ABCB1 protein results in increased transport of Digoxin] (PMID 24380838)
- Glycyrrhetinic Acid inhibits the reaction [ABCB1 protein results in increased uptake of Digoxin] (PMID 16904803)
- [isopropyl 5,12-hydroxypentadeca-8,10-dien-6,14-diynoate results in decreased activity of ABCB1 protein] which results in increased uptake of Digoxin (PMID 25844889)
- Itraconazole inhibits the reaction [ABCB1 protein affects the transport of Digoxin] (PMID 15969931)
- [Ketoconazole binds to and results in decreased activity of ABCB1 protein] which results in decreased export of Digoxin (PMID 23976943)
- Ketoconazole inhibits the reaction [ABCB1 protein affects the transport of Digoxin] (PMID 15969931)
- Ketoconazole inhibits the reaction [ABCB1 protein results in increased transport of Digoxin] (PMID 17365992)
- [Ketoconazole results in decreased activity of ABCB1 protein] which results in increased uptake of Digoxin (PMID 25844889)
- KN 93 inhibits the reaction [Digoxin results in increased expression of ABCB1 protein] (PMID 19647009)
- manidipine inhibits the reaction [ABCB1 protein results in increased transport of Digoxin] (PMID 11895100)
- mepirodipine inhibits the reaction [ABCB1 protein results in increased transport of Digoxin] (PMID 11895100)
- Nicardipine inhibits the reaction [ABCB1 protein results in increased transport of Digoxin] (PMID 11895100)
- nilvadipine inhibits the reaction [ABCB1 protein results in increased transport of Digoxin] (PMID 11895100)
- Nisoldipine inhibits the reaction [ABCB1 protein results in increased transport of Digoxin] (PMID 11895100)
- nobiletin inhibits the reaction [ABCB1 protein results in increased transport of Digoxin] (PMID 30790579)
- ophiobolin A inhibits the reaction [ABCB1 protein results in increased uptake of Digoxin] (PMID 16904803)
- [Plant Extracts results in decreased activity of ABCB1 protein] which results in decreased export of Digoxin (PMID 15890377)
- Propranolol inhibits the reaction [ABCB1 protein results in increased transport of Digoxin] (PMID 16671962)
- rhodioloside affects the reaction [ABCB1 protein results in increased transport of Digoxin] (PMID 24380838)
- Rifampin promotes the reaction [ABCB1 protein results in increased transport of Digoxin] (PMID 17365992)
- sciadopitysin inhibits the reaction [ABCB1 protein results in increased transport of Digoxin] (PMID 30790579)
- sinensetin analog inhibits the reaction [ABCB1 protein results in increased transport of Digoxin] (PMID 30790579)
- sinensetin inhibits the reaction [ABCB1 protein results in increased transport of Digoxin] (PMID 30790579)
- spinosad inhibits the reaction [ABCB1 protein results in increased transport of Digoxin] (PMID 21321059)
- tangeretin inhibits the reaction [ABCB1 protein results in increased transport of Digoxin] (PMID 30790579)
- terpinolene inhibits the reaction [ABCB1 protein results in increased uptake of Digoxin] (PMID 16904803)
- valspodar inhibits the reaction [ABCB1 protein results in increased transport of Digoxin] (PMID 16671962, 30790579)
- [valspodar results in decreased activity of ABCB1 protein] which results in decreased transport of Digoxin (PMID 10997946)
- [Verapamil binds to and results in decreased activity of ABCB1 protein] which results in decreased export of Digoxin (PMID 23976943)
- Verapamil inhibits the reaction [ABCB1 protein results in increased transport of Digoxin] (PMID 10527640, 11895100, 24380838)
- Verapamil inhibits the reaction [ABCB1 protein results in increased uptake of Digoxin] (PMID 16904803, 32003934)
- [Verapamil results in decreased activity of ABCB1 protein] which results in decreased transport of Digoxin (PMID 10997946)
- Digoxin inhibits the reaction [Mitomycin results in increased expression of and affects the ubiquitination of FANCD2 protein] (PMID 24124520)
- Digoxin inhibits the reaction [Mitomycin results in increased expression of and affects the ubiquitination of FANCI protein] (PMID 24124520)
- 2-(2-(4-(4-nitrobenzyloxy)phenyl)ethyl)isothiourea methanesulfonate inhibits the reaction [Digoxin affects the localization of HIF1A protein] (PMID 19647009)
- 2-(2-(4-(4-nitrobenzyloxy)phenyl)ethyl)isothiourea methanesulfonate inhibits the reaction [Digoxin results in increased phosphorylation of HIF1A protein] (PMID 19647009)
- 3-(5'-hydroxymethyl-2'-furyl)-1-benzylindazole inhibits the reaction [Digoxin affects the localization of HIF1A protein] (PMID 19647009)
- Digoxin results in increased phosphorylation of and results in increased expression of HIF1A protein (PMID 19647009)
- KN 93 inhibits the reaction [Digoxin affects the localization of HIF1A protein] (PMID 19647009)
- KN 93 inhibits the reaction [Digoxin results in increased phosphorylation of HIF1A protein] (PMID 19647009)
- [Digoxin co-treated with Ionomycin co-treated with Tetradecanoylphorbol Acetate] results in decreased expression of IFNG mRNA (PMID 29594315)
- [Digoxin co-treated with Ionomycin co-treated with Tetradecanoylphorbol Acetate] results in decreased expression of IL2 mRNA (PMID 29594315)
- INS protein results in decreased susceptibility to Digoxin (PMID 22562035)
- Astemizole inhibits the reaction [Digoxin results in decreased activity of KCNH2 protein] (PMID 19139152)
- Astemizole inhibits the reaction [Digoxin results in decreased metabolism of KCNH2 protein modified form] (PMID 19139152)
- KCNH2 gene affects the susceptibility to Digoxin (PMID 19139152)
- Sodium deficiency inhibits the reaction [Digoxin results in decreased expression of KCNH2 protein] (PMID 19139152)
- Digoxin inhibits the reaction [pregna-4,17-diene-3,16-dione results in decreased activity of NR1H4 protein] (PMID 25257666)
- Digoxin inhibits the reaction [SLC22A1 protein results in increased uptake of 1-Methyl-4-phenylpyridinium] (PMID 21641380)
- Digoxin inhibits the reaction [SLC22A3 protein results in increased uptake of 1-Methyl-4-phenylpyridinium] (PMID 21641380)
- Digoxin inhibits the reaction [TARDBP protein binds to TARDBP protein] (PMID 23891805)

Effects on cell and tissue processes:
- [Digoxin results in increased abundance of Calcium] which results in increased apoptotic process, in Prostate, Cell Line, Tumor (PMID 10919654)
- Digoxin results in increased apoptotic process, in Prostate, Cell Line, Tumor (PMID 10919654)
- Digoxin results in increased apoptotic process, in Jurkat Cells (PMID 17495020)
- Digoxin results in increased cardiac muscle cell contraction, in Induced Pluripotent Stem Cells, Myocytes, Cardiac (PMID 25538221)
- Digoxin inhibits the reaction [Hemagglutinins results in increased cell death], in Jurkat Cells (PMID 18701493)
- Digoxin results in increased cell death, in Myeloid Cells, Cell Line, Tumor (PMID 20116850)
- Digoxin results in decreased heart contraction, in Pluripotent Stem Cells, Myocytes, Cardiac (PMID 31533062)
- Digoxin results in increased positive regulation of cell death, in HEK293 Cells (PMID 25257666)
- Digoxin affects regulation of blood circulation, in Heart Ventricles (PMID 7152724)
- Digoxin results in decreased regulation of blood pressure, in Cardiovascular System (PMID 11525235, 9767368)
- Digoxin results in increased regulation of blood pressure, in Cardiovascular System (PMID 1696671, 3429059)
- Digoxin affects regulation of cardiac muscle cell contraction, in Pluripotent Stem Cells, Myocytes, Cardiac (PMID 25237062)
- Digoxin affects regulation of cytosolic calcium ion concentration, in Myocytes, Cardiac, Stem Cells (PMID 28717111)
- [Carvedilol co-treated with Digoxin] results in decreased regulation of heart rate, in Cardiovascular System (PMID 11511429)
- Digoxin affects regulation of heart rate, in Heart (PMID 9080023)
- [Digoxin co-treated with Verapamil] affects regulation of heart rate, in Fetus, Heart (PMID 2189795)
- Digoxin results in decreased regulation of heart rate, in Heart (PMID 10678340, 11525235, 15160669)
- Digoxin results in decreased regulation of heart rate, in Cardiovascular System (PMID 11479482)
- [Xamoterol co-treated with Digoxin] affects regulation of heart rate, in Heart (PMID 7484490)
- [abietic acid results in decreased transepithelial transport] which results in decreased transport of Digoxin, in Caco-2 Cells (PMID 16904803)
- [citronellal results in decreased transepithelial transport] which results in decreased export of Digoxin, in Colon, Caco-2 Cells (PMID 16419049)
- [citronellal results in decreased transepithelial transport] which results in decreased transport of Digoxin, in Caco-2 Cells (PMID 16904803)
- [Glycyrrhetinic Acid results in decreased transepithelial transport] which results in decreased transport of Digoxin, in Caco-2 Cells (PMID 16904803)
- Digoxin results in increased vasoconstriction, in Coronary Vessels (PMID 7810184)
- Digoxin results in increased vasoconstriction (PMID 3429059)
- Diltiazem inhibits the reaction [Digoxin results in increased vasoconstriction] (PMID 3429059)
- Nitroglycerin inhibits the reaction [Digoxin results in increased vasoconstriction], in Coronary Vessels (PMID 7810184)
- [Cyclosporine results in decreased xenobiotic transmembrane transport] which results in decreased uptake of and results in decreased export of Digoxin, in Madin Darby Canine Kidney Cells (PMID 23976943)
- [Cyclosporine results in decreased xenobiotic transmembrane transport] which results in decreased uptake of and results in decreased export of Digoxin, in Caco-2 Cells (PMID 23976943)
- [Elacridar results in decreased xenobiotic transmembrane transport] which results in decreased uptake of and results in decreased export of Digoxin, in Madin Darby Canine Kidney Cells (PMID 23976943)
- [Elacridar results in decreased xenobiotic transmembrane transport] which results in decreased uptake of and results in decreased export of Digoxin, in Caco-2 Cells (PMID 23976943)
- [Ketoconazole results in decreased xenobiotic transmembrane transport] which results in decreased uptake of and results in decreased export of Digoxin, in Madin Darby Canine Kidney Cells (PMID 23976943)
- [Ketoconazole results in decreased xenobiotic transmembrane transport] which results in decreased uptake of and results in decreased export of Digoxin, in Caco-2 Cells (PMID 23976943)
- [Nicardipine results in decreased xenobiotic transmembrane transport] which results in decreased transport of Digoxin, in Madin Darby Canine Kidney Cells (PMID 23976943)
- [Verapamil results in decreased xenobiotic transmembrane transport] which results in decreased uptake of and results in decreased export of Digoxin, in Madin Darby Canine Kidney Cells (PMID 23976943)
- [Verapamil results in decreased xenobiotic transmembrane transport] which results in decreased uptake of and results in decreased export of Digoxin, in Caco-2 Cells (PMID 23976943)
